Reductive Elimination at Pb(II) Center of an (Amino)plumbylene‐Substituted Phosphaketene: New Pathway for Phosphinidene Synthesis
Reductive Elimination at Pb(II) Center of an (Amino)plumbylene‐Substituted Phosphaketene: New Pathway for Phosphinidene Synthesis. Vladislava Timofeeva, et al. Chemistry. 2022 Aug 4;28(44):e202201615. PMC9401577, SF2

Reactions of phosphanylidene‐σ4‐phosphorane 4.
